Pathway figure: Antibiotics doxycycline and minocycline inhibit inflammatory responses to the Lyme disease spirochete Borrelia burgdorferi
Paper: The antibiotics doxycycline and minocycline inhibit inflammatory responses to the Lyme disease spirochete Borrelia burgdorferi. Andrea L. F. Bernardino, et al. J Infect Dis. ;199(9):1379-1388. PMC3697124
Automatic matches of the figure's words to Homo sapiens gene names (unchecked): TRAF3, TRAF1, TRAF5, CHUK, IL1A, TRAF7, RELB, TRAF6, BANF1, TFPT, NRAS, TRAF2, PLCG1, BTG3, TIRAP, EGF, TRAF4, TDP2, PLCG2, KRAS, IL1B, LTA, HRAS, TNFRSF11A

Caption: Cells were incubated in medium alone or pretreated with 0.01 mM of doxycycline for 24 h, followed by incubation with fresh 0.01 mM doxycycline and sonicated B. burgdorferi (10 MOI-equivalent) for 2 or 12 h. Pathway analysis was performed using Ingenuity Pathways Analysis (IPA) software, version 5.0. Two pathways with high significance of genes regulated by doxycycline in THP-1 cells at 2 h (A) and 12 h (B) were identified and merged. Color indicates the degree of up- (red) or down-regulation (green) of the genes identified by microarray analysis and others are those associated with the regulated genes based on the pathway analysis.
